thymine dioxygenase
KEGG ortholog K22406
Symbol: JBP1
EC: 1.14.11.6

[Functional classification]
* KEGG Orthology (KO) > Not Included in Pathway or Brite > Unclassified: metabolism > Enzymes with EC numbers
* Enzymes > 1. Oxidoreductases > 1.14  Acting on paired donors, with incorporation or reduction of molecular oxygen > 1.14.11  With 2-oxoglutarate as one donor, and incorporation of one atom of oxygen into each donor > 1.14.11.6  thymine dioxygenase

[Cross-references]
* GO: 0050341

[References]
* Yu Z et al. The protein that binds to DNA base J in trypanosomatids has features of a thymidine hydroxylase. Nucleic Acids Res 35:2107-15 (2007) doi:10.1093/nar/gkm049
